The Role of Unfolded Protein Response and Mitogen-Activated Protein Kinase Signaling in Neurodegenerative Diseases with Special Focus on Prion Diseases.
The Role of Unfolded Protein Response and Mitogen-Activated Protein Kinase Signaling in Neurodegenerative Diseases with Special Focus on Prion Diseases. Syed Zahid Ali Shah, et al. Front Aging Neurosci. 2017;9:120. PMC5410568, F1

Schematic presentation of the prion protein scrapie (PrPSc) accumulation and subsequent endoplasmic reticulum (ER) stress mediated activation of the iinositol requiring enzyme 1 (IRE1), double stranded RNA-activated protein kinase (PKR)-like ER kinase (PERK) and activating transcription factor 6 (ATF6). PERK pathway, through PERK phosphorylation and translation of initiation factor 2 (eIF2α) phosphorylation, inactivates eIF2α and attenuates translation via activating transcription factor 4 (ATF4), which ultimately results in activation of C/EBP homologous protein (CHOP) and pro-apototic, growth arrest and DNA damage-inducible protein 34 (GADD34) and ER oxido-reductin 1 (ER01) genes. IRE1 pathway activates apoptotic signaling via BCL2-associated X protein (BAX) and BCL2 antagonist/killer (BAK). TNF receptor associated factor 2 (TRAF2), results in the activation of IkB kinase (IKK) and apoptosis signal regulating kinase (ASK), IKK through inhibitory kappa B (IkB) activates nuclear factor of kappa B (NFkB) and ultimately apoptotic signaling occurs. On the other hand ASK phosphorylation results in the activation of c-Jun NH2-terminal protein kinase (JNK) and p38 pathway of mitogen activated protein kinase (MAPK) pathways. Phosphorylation of extracellular signal-regulated kinases 1 and 2 (ERK1/2) results in death via conjunction with JNK. Activating Transcription factor 6 (ATF6) pathway via site 1 and site 2 proteases (S1P and S2P) activates transcription factor p50 in nucleus.

Text mining of the figure suggests these Homo sapiens genes: ATF6, BAX, TRAF2, EIF2A, ATF4
